Ortholog: Poxviridae early transcription factor small subunit
KEGG ortholog K25990
Symbol: VETFS, D6R
EC: 5.6.2.-
